Source: MetaCyc pathway diagram

Processes:
1. a [chondroitin] containing N-acetyl-galactosamine + PAPS => a [chondroitin-sulfate] containing 4-O-sulfo-N-acetylgalactosamine + H+ + 3',5'-ADP
   catalysed by: C4S-1; C4ST-3 [Golgi membrane]; C4ST-2 [Golgi membrane]
2. PAPS + a [chondroitin-sulfate] containing 4-O-sulfo-N-acetylgalactosamine => a [chondroitin-sulfate] containing 4,6-di-O-sulfo-N-acetyl-D-galactosamine + 3',5'-ADP + H+
   catalysed by: N-acetylgalactosamine 4-sulfate 6-O-sulfotransferase
3. a [chondroitin] containing β-D-glucuronate + PAPS => H+ + a [chondroitin-sulfate] containing 2-O-sulfo-β-D-glucuronate + 3',5'-ADP
   catalysed by: uronyl 2-sulfotransferase
4. PAPS + a [chondroitin] containing N-acetyl-galactosamine => 3',5'-ADP + a [chondroitin-sulfate] containing 6-O-sulfo-N-acetylgalactosamine + H+
   catalysed by: C6ST-2; C6ST [Golgi membrane]; GST-1 [membrane]
5. a 3-O-[β-D-GalNAc-(1→4)-β-D-GlcA-(1→3)-β-D-GalNAc-(1→4)-β-D-GlcA-(1→3)-β-D-Gal-(1→3)-β-D-Gal-(1→4)-β-D-Xyl]-L-seryl-[protein] => a 3-O-chondroitin-L-seryl-[protein]

Pathway name: chondroitin sulfate biosynthesis

Identifier: PWY-6567
